Organism: Rattus norvegicus

Ligands in cell-cell communication lists:
1. Comp (Cartilage oligomeric matrix protein): listed by ConnectomeDB2025; PMID 20019333
2. Lama1: listed by ConnectomeDB2025; inferred from the human pair; PMID 11278916, 16413178
3. Lama2: listed by ConnectomeDB2025; inferred from the human pair; PMID 11278916, 16413178
4. Lama5: listed by ConnectomeDB2025; inferred from the human pair; PMID 16413178
5. Lamb1: listed by ConnectomeDB2025; inferred from the human pair; PMID 11278916, 16413178, 1839357
6. Lamb2 (Laminin subunit beta-2): listed by ConnectomeDB2025; inferred from the human pair; PMID 16413178
7. Lamc1: listed by ConnectomeDB2025; inferred from the human pair; PMID 11278916, 16413178
8. Timp3 (Metalloproteinase inhibitor 3): listed by ConnectomeDB2025; inferred from the human pair; PMID 23830872
9. Tnc: listed by ConnectomeDB2025; inferred from the human pair; PMID 14715956

Receptor: Itga7
Protein name: Integrin alpha-7